Pathway figure: Chromosome-scale reference genome and transcriptome analysis of Solanum torvum provides insights into resistance to root-knot nematodes
Paper: The chromosome-scale reference genome and transcriptome analysis of Solanum torvum provides insights into resistance to root-knot nematodes. Hongyuan Zhang, et al. Front Plant Sci. 2023;14:1210513. PMC10390315, F10

Caption: Key genes involved in the chlorogenic acid (CGA) synthesis pathway and their expression patterns in the different tissues of S. torvum. Expression levels with log2(FPKM).
